L13_leader regulon
Macrococcus caseolyticus JCSC5402, RegPrecise 3

Biological process: Ribosome biogenesis
Regulator family: RF00555
Regulog: L13_leader - Staphylococcaceae
Regulator type: RNA regulatory element
Size: 2 genes in 1 operons
Method: comparative genomics reconstruction; positions are relative to the first gene's start codon

Regulated operons:
Operon rplM-rpsI
  Element: GTATTGTTTAATATC... at -106 (score 41.3)
  rplM (MCCL_0227): LSU ribosomal protein L13p (L13Ae)
  rpsI (MCCL_0228): SSU ribosomal protein S9p (S16e)
